Elucidating T Cell and B Cell Responses to SARS-CoV-2 in Humans: Gaining Insights into Protective Immunity and Immunopathology
Elucidating T Cell and B Cell Responses to SARS-CoV-2 in Humans: Gaining Insights into Protective Immunity and Immunopathology. Aaruni Khanolkar. Cells. 2022 Jan;11(1):67. PMC8750814, F2

A proposed model depicting a potential pathway of cross-talk between T cells and B cells in the context of SARS-CoV-2 infection [,,,,]. The figure outlines a putative pathway that induces the generation of (A) Disease-associated B cells observed in the setting of severe disease and, (B) Protective B cell responses, following exposure to SARS-CoV-2. FDC: Follicular dendritic cell; TLR: Toll-like receptor; TCR: T cell receptor; p-HLA: peptide-Human leukocyte Antigen complex; BCL6; B cell lymphoma 6 protein; CXCR5: C-X-C chemokine receptor 5; CXCR3: CXCR5: C-X-C chemokine receptor 3; Tfh: T follicular helper; SLE: Systemic Lupus Erythematosus; ss: single-stranded.

Possible Homo sapiens genes, matched automatically to the figure's text: BCL6, IFNG, CD40, TLR8, TLR7, CD27, CXCR5, GC
Possible Mus musculus genes, matched automatically to the figure's text: Bcl6, Ifng, Cd40, Tlr8, Tlr7, Cd27, Cxcr5, Gc, ag
